Reaction: E-pyridine-3-aldoxime (MNXM17447) = 3-cyanopyridine (MNXM6088) + H2O (WATER)
Mass and charge balanced.
Compounds:
- E-pyridine-3-aldoxime (MNXM17447; metacycM:EPYRIDALDOX), C6H6N2O, charge 0, SMILES O/N=C\C1=CC=CN=C1
- 3-cyanopyridine (MNXM6088; chebi:86556), C6H4N2, charge 0, SMILES N#CC1=CC=CN=C1
- H2O (WATER; mnx:WATER), H2O, charge 0, SMILES [H]O[H]

The same reaction in each source database:
- MetaCyc: E-pyridine-3-aldoxime => 3-cyanopyridine + H2O
- SABIO-RK: E-Pyridine-3-aldoxime = H2O + E-Pyridine-3-nitrile
- ModelSEED: E-pyridine-3-aldoxime = H2O + 3-cyanopyridine

Names: R312-RXN.c; R312-RXN; reac_608
EC numbers: 4.2.1; 4.2.1.-; 4.3.1
Source identifiers: MetaCyc R312-RXN, SABIO-RK 6870, ModelSEED rxn20709, ModelSEED rxn30761
MetaNetX MNXR116214
